EC 4.2.2.18: inulin fructotransferase (DFA-III-forming) (BRENDA) (part 2 of 2)
Reaction: Produces alpha-D-fructofuranose beta-D-fructofuranose 1,2':2,3'-dianhydride (DFA III) by successively eliminating the diminishing (2->1)-beta-D-fructan (inulin) chain from the terminal D-fructosyl-D-fructosyl disaccharide.

Zhao, M.; Jiang, B.; Hang, H.; Fang, Y.; Jiang, F.; Phillips, G. Efficient induction of inulin fructotransferase by inulin and by difructose anhydride III in Arthrobacter aurescens SK 8.001 (2013), Eur. Food Res. Technol., 236, 991-998.
Organisms: Paenarthrobacter aurescens, Paenarthrobacter aurescens SK 8.001
Protein: ift (F8QV43) [Paenarthrobacter aurescens, Paenarthrobacter aurescens SK 8.001]
Expression: down-regulated (30 and 40 g/l difructose anhydride III intensely inhibit cell growth and enzymic activity) [Paenarthrobacter aurescens]; inulin at high initial concentrations gives no indication of catabolite repression [Paenarthrobacter aurescens]; up-regulated (IFTase expression can be significantly promoted by the supplement of inulin at 5-50 g/l and difructose ahhydride III at 5-20 g/l.) [Paenarthrobacter aurescens]

Pudjiraharti, S.; Ohtani, M.; Takano, N.; Abe, A.; Lisdiyanti, P.; Tanaka, M.; Sone, T.; Asano, K. Nonomuraea sp. ID06-A0189 inulin fructotransferase (DFA III-forming): gene cloning, characterization and conservation among other Nonomuraea species (2014), J. Antibiot., 67, 137-141.
Organisms: Nonomuraea sp., Nonomuraea sp. ID06-A0189
Protein: Nsp-ift (S6B1F6) [Nonomuraea sp., Nonomuraea sp. ID06-A0189]
Post-translational modification: proteolytic modification (sequence contains a 37-amino acid signal peptide) [Nonomuraea sp.]
pH optimum: 5.5-6 [Nonomuraea sp.]
Temperature optimum: 65-77 °C [Nonomuraea sp.]
Thermal stability: 70 °C (stable up to) [Nonomuraea sp.]
Cloning: expression in Escherichia coli [Nonomuraea sp.]

Hang, H.; Mu, W.; Jiang, B.; Zhao, M.; Zhou, L.L.; Zhang, T.; Miao, M. DFA III production from inulin with inulin fructotransferase in ultrafiltration membrane bioreactor (2012), J. Biosci. Bioeng., 113, 55-57.
Organisms: Paenarthrobacter aurescens, Paenarthrobacter aurescens SK 8.001
Protein: ift (F8QV43) [Paenarthrobacter aurescens, Paenarthrobacter aurescens SK 8.001]
Application: synthesis (use of enzyme in an ultrafiltration membrane bioreactor for the production of difructose anhydrides III from enzymatic conversion of inulin. The enzyme can be continuously used for six runs in the ultrafiltration membrane bioreactor. When the substrate concentration is 100 g/l, the concentration of difructose anhydrides III is about 78.4 g/l, while the productivity and purity of difructose anhydrides III can attain about 2385 and 92%, respectively) [Paenarthrobacter aurescens]

Haraguchi, K. Difructose dianhydride III producing inulin fructotransferase from Microbacterium sp. S48-1 (2015), Food Biotechnol., 29, 156-165 .
Organisms: Microbacterium sp. S48-1
Substrates and products: beta-D-fructofuranosyl-(2->1)-beta-D-fructofuranosyl-(2->1)-beta-D-fructofuranosyl-(2->1)-beta-D-fructofuranosyl-(2->1)-alpha-D-glucopyranoside -> di-D-fructofuranose 1,2':2,3' dianhydride + 1-kestose; inulin -> di-D-fructofuranose 1,2':2,3' dianhydride + ?; smallest oligosaccharide accepted is nystose; nystose -> di-D-fructofuranose 1,2':2,3'-dianhydride + sucrose
KM: 5 mM for inulin (pH 6.0, 60°C)
Specific activity: 106 µmol/min/mg (substrate inulin, pH 6.0, 60°C)
Localisation: extracellular
Source tissue: culture fluid
Subunits: monomer (1 * 45000, SDS-PAGE)
Molecular weight: 46000 Da (gel filtration)
pH optimum: 6
Temperature optimum: 60 °C
Thermal stability: 65 °C (30 min, about 80% residual activtiy. Rapid loss of activity above 65°C)

Wang, X.; Yu, S.; Zhang, T.; Jiang, B.; Mu, W. Identification of a recombinant inulin fructotransferase (difructose dianhydride III forming) from Arthrobacter sp. 161MFSha2.1 with high specific activity and remarkable thermostability (2015), J. Agric. Food Chem., 63, 3509-3515 .
Organisms: Arthrobacter sp. 161MFSha2.1
Substrates and products: inulin -> di-D-fructofuranose 1,2':2,3' dianhydride + ?; nystose -> di-D-fructofuranose 1,2':2,3' dianhydride + sucrose (smallest substrate recognized)
Specific activity: 2391 µmol/min/mg (pH 6.5, 55°C)
Subunits: trimer (3 * 43000, SDS-PAGE)
Molecular weight: 125000 Da (gel fitlration)
Thermal stability: 80 °C (stable for up to 4 h)
Cloning: expression in Escherichia coli
Application: synthesis (conversion ratio of inulin to DFA III reaches 81% when 100 g/l inulin is catalyzed by 80 nM recombinant enzyme for 20 min at pH 6.5 and 55°C)

Yu, S.; Wang, X.; Zhang, T.; Jiang, B.; Mu, W. Probing the role of two critical residues in inulin fructotransferase (DFA III-producing) thermostability from Arthrobacter sp. 161MFSha2.1 (2016), J. Agric. Food Chem., 64, 6188-6195 .
Organisms: Arthrobacter sp. 161MFSha2.1
Protein: WP_018778058
Variants: S309A 95.8% of wild-type activity, 17.9 degrees decrease in melting temperature; S309A/S333A 88.2% of wild-type activity, 25.9 degrees decrease in melting temperature; S309C 94.9% of wild-type activity, 16.8 degrees decrease in melting temperature; S309C/S333C 84.5% of wild-type activity, 23.7 degrees decrease in melting temperature; S309F 102.6% of wild-type activity, 15.8 degrees decrease in melting temperature; S309F/S333F 96.4% of wild-type activity, 19.5 degrees decrease in melting temperature; S309T 103.5% of wild-type activity, 2.9 degrees increase in melting temperature; S309T/S333T 91.8% of wild-type activity, 5.1 degrees increase in melting temperature; S333A 98.6% of wild-type activity, 18.8 degrees decrease in melting temperature; S333C 95.7% of wild-type activity, 15.7 degrees decrease in melting temperature; S333F 97.4% of wild-type activity, 13.3 degrees decrease in melting temperature; S333T 92.4% of wild-type activity, 2.2 degrees increase in melting temperature
Subunits: x * 42000, SDS-PAGE
Temperature optimum: 50 mutants S309A, S309C, S309F, S333A, S333C, S333F, S309A/S333A, S309C/S333C, S309F/S333F; 55 wild-types, mutant S309T, S333T, S309T/S333T
Crystal structure: homology modeling of structure. Residues Ser309 and Ser333 may play key roles in the structural stability
Cloning: expression in Escherichia coli
Temperature Stability [°C]: 87 wild-type, melting temperature

Li, Y.; Miao, M.; Chen, X.; Jiang, B.; Liu, M.; Feng, B. Improving the catalytic behavior of inulin fructotransferase under high hydrostatic pressure (2015), J. Sci. Food Agric., 95, 2588-2594 .
Organisms: Paenarthrobacter aurescens
Protein: ift (F8QV43)
Substrates and products: inulin -> di-D-fructofuranose 1,2':2,3' dianhydride + ?
Metals and ions: Na+ (the activity is enhanced by 65.2% in the presence of 1.5 M NaCl)
KM: 0.442 mM for inulin (pH 5.5, 60°C, pressure of 200 MPa); 0.493 mM for inulin (pH 5.5, 60°C, pressure of 150 MPa); 0.538 mM for inulin (pH 5.5, 60°C, pressure of 100 MPa); 0.57 mM for inulin (pH 5.5, 60°C, pressure of 0.1 MPa)
kcat: 1054 s-1 for inulin (pH 5.5, 60°C, pressure of 0.1 MPa); 1244 s-1 for inulin (pH 5.5, 60°C, pressure of 100 MPa); 1327 s-1 for inulin (pH 5.5, 60°C, pressure of 150 MPa); 1437 s-1 for inulin (pH 5.5, 60°C, pressure of 200 MPa)
kcat/KM: 1860 mM-1 s-1 for inulin (pH 5.5, 60°C, pressure of 0.1 MPa); 2309 mM-1 s-1 for inulin (pH 5.5, 60°C, pressure of 100 MPa); 2691 mM-1 s-1 for inulin (pH 5.5, 60°C, pressure of 150 MPa); 3246 mM-1 s-1 for inulin (pH 5.5, 60°C, pressure of 200 MPa)
Application: synthesis (use of high hydrostatic pressure to improve the catalytic efficiency. The maximum activity of IFTase is obtained under 200 MPa at 60°C. High hydrostatic pressure lowers the energy barrier of the enzymatic reaction and decreases the volume between the reactants and the transition state. Under this condition, the optimal pH for the enzymatic reaction shifts from 5.5 to 6.0. The activity is further enhanced by 65.2% in the presence of 1.5 M NaCl)

Zhu, Y.; Wang, X.; Yu, S.; Zhang, W.; Zhang, T.; Jiang, B.; Mu, W. Bioconversion of inulin to difructose anhydride III by a novel inulin fructotransferase from Arthrobacter chlorophenolicus A6 (2018), Process Biochem., 75, 130-138 .
Organisms: Pseudarthrobacter chlorophenolicus, Pseudarthrobacter chlorophenolicus DSM 12829
Protein: Achl_2902 (B8HEC1) [Pseudarthrobacter chlorophenolicus, Pseudarthrobacter chlorophenolicus DSM 12829]
Substrates and products: inulin -> oligosaccharides [Pseudarthrobacter chlorophenolicus, Pseudarthrobacter chlorophenolicus DSM 12829]; nystose -> ? (smallest substrate) [Pseudarthrobacter chlorophenolicus, Pseudarthrobacter chlorophenolicus DSM 12829]
KM: 12.93 mM for inulin (pH 5.5, 65°C) [Pseudarthrobacter chlorophenolicus]
Specific activity: 902 µmol/min/mg (pH 5.5, 65°C) [Pseudarthrobacter chlorophenolicus]
Subunits: trimer (3 * 43000, SDS-PAGE, 3 * 43155, calculeted from sequence, mature protein) [Pseudarthrobacter chlorophenolicus]
Molecular weight: 125000 Da (gel filtration) [Pseudarthrobacter chlorophenolicus]
pH optimum: 5.5 [Pseudarthrobacter chlorophenolicus]
Temperature optimum: 65 °C [Pseudarthrobacter chlorophenolicus]
Thermal stability: 80 °C (1 h, 50% residual activity) [Pseudarthrobacter chlorophenolicus]
Cloning: expression in Escherichia coli [Pseudarthrobacter chlorophenolicus]
Names used: Achl_2902 (locus name) [Pseudarthrobacter chlorophenolicus]